Delta4-hexadecenoyl-ACPs (cpd26933) in ModelSEED biochemistry

formula C27H48N2O8PRS, charge -2; SMILES *[NH2+][C@@H](COP(=O)([O-])OCC(C)(C)[C@@H](O)C(=O)NCCC(=O)NCCSC(=O)CC/C=C\CCCCCCCCCCC)C(*)=O

Synonyms: O-[S-(4Z)-hexadecenoylpantetheine-4'-phosphoryl]serine residue; a (4Z)-hexadec-4-enoyl-[acp]; a (4Z)-hexadecenoyl-[acp]; a delta4-hexadecenoyl-[acp]; a delta4-hexadecenoyl-[acyl-carrier-protein]

MetaCyc Delta4-hexadecenoyl-ACPs; ChEBI 85919

Formed in:
- O2 + Palmitoyl-ACP + Donor-H2 <=> 2 H2O + Acceptor + Delta4-hexadecenoyl-ACPs (rxn24885, EC 1.14.99.-)
- O2 + H+ + Palmitoyl-ACP + 2 Reduced-ferredoxins <=> 2 H2O + Delta4-hexadecenoyl-ACPs + 2 Oxidized-ferredoxins (rxn46872)
Consumed in:
- 2 H+ + Malonyl-acyl-carrierprotein- + Delta4-hexadecenoyl-ACPs <=> CO2 + ACP + 3-oxo-petroselinoyl-ACPs (rxn24887)